Organism: Mus musculus

Ligands in cell-cell communication lists:
1. Gnai2 (Guanine nucleotide-binding protein G(i) subunit alpha-2): listed by Baccin 2020, Cain 2020, CellTalkDB, LIANA mouse consensus, OmniPath ligrecextra, Skelly 2018; membrane ligand; curators' verdict: not expressed; PMID 10978845
2. 5-HT-DOPA (made or released through Ddc): listed by CellChatDB v2; SerotoninDopamin signalling; non-protein signaling
3. Agt (Angiotensinogen): listed by NicheNet v1; predicted
4. Apln (Apelin): listed by NicheNet v1; predicted
5. Ccl19 (C-C motif chemokine 19): listed by NicheNet v1; predicted
6. Ccl20 (C-C motif chemokine 20): listed by NicheNet v1; predicted
7. Ccl21a (C-C motif chemokine 21a): listed by NicheNet v1; predicted
8. Ccl25 (C-C motif chemokine 25): listed by NicheNet v1; predicted
9. Ccl28 (C-C motif chemokine 28): listed by NicheNet v1; predicted
10. Ccl5 (C-C motif chemokine 5): listed by NicheNet v1; predicted
11. Cort (Cortistatin): listed by NicheNet v1; predicted
12. Cxcl1 (Growth-regulated alpha protein): listed by NicheNet v1; predicted
13. Cxcl10 (C-X-C motif chemokine 10): listed by NicheNet v1; predicted
14. Cxcl11 (C-X-C motif chemokine 11): listed by NicheNet v1; predicted
15. Cxcl12 (Stromal cell-derived factor 1): listed by NicheNet v1; predicted
16. Cxcl13 (C-X-C motif chemokine 13): listed by NicheNet v1; predicted
17. Cxcl16 (C-X-C motif chemokine 16): listed by NicheNet v1; predicted
18. Cxcl2 (C-X-C motif chemokine 2): listed by NicheNet v1; predicted
19. Cxcl5 (C-X-C motif chemokine 5): listed by NicheNet v1; predicted
20. Cxcl9 (C-X-C motif chemokine 9): listed by NicheNet v1; predicted
21. DA (made or released through Th+Ddc+Slc18a1+Slc18a2): listed by NeuronChatDB; Neurotransmitter
22. Ddc+Slc18a1: listed by CellChatDB v2; Dopamine signalling; non-protein signaling; PMID 33750903, 35679960, 15521361
23. Ddc+Slc18a2: listed by CellChatDB v2; Dopamine signalling; non-protein signaling; PMID 33750903, 35679960, 15521361
24. Ddc+Slc6a3: listed by CellChatDB v2; Dopamine signalling; non-protein signaling; PMID 33750903, 35679960, 15521361
25. Dopamine: listed by MEBOCOST; metabolite receptor; PMID 21070510, 10578238, 30967134, 17476365, 15084894, 20975260, 23717492, 17466074, 24772965, 23232665, 26015071, 29466326, 18192895, 19635551, 22876458, 19931559, 11979061, 18366720, 24834916, 23947671, 23266708, 15542698, 29992511, 9129716, 21592505, 10235293, 16403463, 19803686, 11256581, 12497624, 30651332, 24288745
26. Gal (Galanin peptides): listed by NicheNet v1; predicted
27. Gm13306: listed by NicheNet v1; predicted
28. Hc: listed by NicheNet v1; predicted
29. Insl5 (Insulin-like peptide INSL5): listed by NicheNet v1; predicted
30. Npy (Pro-neuropeptide Y): listed by NicheNet v1; predicted
31. Pdyn (Proenkephalin-B): listed by NicheNet v1; predicted
32. Penk (Proenkephalin-A): listed by NicheNet v1; predicted
33. Pf4 (Platelet factor 4): listed by NicheNet v1; predicted
34. Pmch (Pro-MCH): listed by NicheNet v1; predicted
35. Pnoc (Prepronociceptin): listed by NicheNet v1; predicted
36. Pomc (Pro-opiomelanocortin): listed by NicheNet v1; predicted
37. Ppbp: listed by NicheNet v1; predicted
38. Ppy (Pancreatic polypeptide prohormone): listed by NicheNet v1; predicted
39. Pyy (Peptide YY): listed by NicheNet v1; predicted
40. Rln3 (Relaxin-3): listed by NicheNet v1; predicted
41. Saa1 (Serum amyloid A-1 protein): listed by NicheNet v1; predicted
42. Sst (Somatostatin): listed by NicheNet v1; predicted

Receptor: Drd2
Protein name: Dopamine receptor D2